EC 3.5.2.6: beta-lactamase (BRENDA) (part 11 of 44)
Reaction: A beta-lactam + H2O = a substituted beta-amino acid

Substrates and products (continued):
- imipenem + H2O -> (5R)-5-[(1S,2R)-1-carboxy-2-hydroxypropyl]-3-({2-[(iminomethyl)amino]ethyl}sulfanyl)-4,5-dihydro-1H-pyrrole-2-carboxylic acid; further papers [Marchiaro 2007, Hugonnet 2007, Bae 2007, Ishii 2007, Rodriguez 2007, Zhao 2007, Juan 2008, Edalucci 2008, Koh 2008, Tsuchimochi 2008, Garcia-Saez 2008, Samuelsen 2008b, Sekiguchi 2008, Mammeri 2009, Poirel 2009, Bebrone 2008, Hu 2009a, Sharma 2008, Fenollar-Ferrer 2008]
- imipenem + H2O -> (5R)-5-[(1S,2R)-1-carboxy-2-hydroxypropyl]-3-({2-[(iminomethyl)amino]ethyl}sulfanyl)-4,5-dihydro-1H-pyrrole-2-carboxylic acid (5% of the activity with amoxicillin); Shewanella frigidimarina [Poirel 2005b]
- imipenem + H2O -> (5R)-5-[(1S,2R)-1-carboxy-2-hydroxypropyl]-3-({2-[(iminomethyl)amino]ethyl}sulfanyl)-4,5-dihydro-1H-pyrrole-2-carboxylic acid (as active as amoxicillin); Shewanella livingstonensis [Poirel 2005b]
- imipenem + H2O -> (5R)-5-[(1S,2R)-1-carboxy-2-hydroxypropyl]-3-({2-[(iminomethyl)amino]ethyl}sulfanyl)-4,5-dihydro-1H-pyrrole-2-carboxylic acid (beta-lactam antibiotic); Enterobacter cloacae, Pseudomonas aeruginosa, Pseudomonas putida, Serratia marcescens, Klebsiella pneumoniae, Acinetobacter sp. [Picao 2008]
- imipenem + H2O -> (5R)-5-[(1S,2R)-1-carboxy-2-hydroxypropyl]-3-({2-[(iminomethyl)amino]ethyl}sulfanyl)-4,5-dihydro-1H-pyrrole-2-carboxylic acid (high activity of IMP-10); Pseudomonas aeruginosa [Takeda 2008]
- imipenem + H2O -> (5R)-5-[(1S,2R)-1-carboxy-2-hydroxypropyl]-3-({2-[(iminomethyl)amino]ethyl}sulfanyl)-4,5-dihydro-1H-pyrrole-2-carboxylic acid (moderate rate of hydrolysis); Klebsiella pneumoniae, Klebsiella pneumoniae 2873 [Kontou 2007]
- imipenem + H2O -> (5R)-5-[(1S,2R)-1-carboxy-2-hydroxypropyl]-3-({2-[(iminomethyl)amino]ethyl}sulfanyl)-4,5-dihydro-1H-pyrrole-2-carboxylic acid (plasmid-encoded, pBC1e, beta-lactamase ACT-1); Escherichia coli [Bauvois 2005]
- imipenem + H2O -> (5R)-5-[(1S,2R)-1-carboxy-2-hydroxypropyl]-3-({2-[(iminomethyl)amino]ethyl}sulfanyl)-4,5-dihydro-1H-pyrrole-2-carboxylic acid (plasmid-encoded, pBC2e, beta-lactamase MIR-1); Escherichia coli [Bauvois 2005]
- imipenem + H2O -> (5R)-5-[(1S,2R)-1-carboxy-2-hydroxypropyl]-3-({2-[(iminomethyl)amino]ethyl}sulfanyl)-4,5-dihydro-1H-pyrrole-2-carboxylic acid (plasmid-encoded, pBC3e, beta-lactamase CMY-1); Escherichia coli [Bauvois 2005]
- imipenem + H2O -> (5R)-5-[(1S,2R)-1-carboxy-2-hydroxypropyl]-3-({2-[(iminomethyl)amino]ethyl}sulfanyl)-4,5-dihydro-1H-pyrrole-2-carboxylic acid (plasmid-encoded, pBC4e, beta-lactamase CMY-2); Escherichia coli [Bauvois 2005]
- imipenem + H2O -> ?; Aliivibrio salmonicida [Kristiansen 2015]
- L-Ala-gamma-D-Glu-L-Lys-D-Ala-D-Ala + H2O -> ? (peptidoglycan-mimetic pentapeptide substrate); Mycolicibacterium smegmatis [Bansal 2017]
- L-valyl-(5S)-3,5-dihydroxylysine + H2O -> ?; Streptomyces antibioticus [Erne 1983]
- loracarbef + H2O -> (6R)-6-[(S)-{[(2R)-2-amino-2-phenylacetyl]amino}(carboxy)methyl]-3-chloro-1,4,5,6-tetrahydropyridine-2-carboxylic acid; Moraxella catarrhalis [Eliasson 1992]
- mecillinam + H2O -> (2R,4S)-2-[(R)-{(E)-[(azepan-1-yl)methylidene]amino}(carboxy)methyl]-5,5-dimethyl-1,3-thiazolidine-4-carboxylic acid; Moraxella catarrhalis [Eliasson 1992]
- meropenem + H2O -> (4R,5S)-5-[(1S,2R)-1-carboxy-2-hydroxypropyl]-3-[[(3S,5S)-5-(dimethylcarbamoyl)pyrrolidin-3-yl]sulfanyl]-4-methyl-4,5-dihydro-1H-pyrrole-2-carboxylic acid; Klebsiella pneumoniae, Pseudomonas aeruginosa, Serratia fonticola, Achromobacter sp. sallbros1, Acinetobacter bereziniae, Pseudomonas otitidis, Escherichia coli, Klebsiella pneumoniae NP6 [Docquier 2009, Lassaux 2011, Borgianni 2011, Santella 2011, Fonseca 2011, El Salabi 2012, Bonnin 2012, Borgianni 2015, Makena 2015, Khan 2014]
- meropenem + H2O -> (4R,5S)-5-[(1S,2R)-1-carboxy-2-hydroxypropyl]-3-[[(3S,5S)-5-(dimethylcarbamoyl)pyrrolidin-3-yl]sulfanyl]-4-methyl-4,5-dihydro-1H-pyrrole-2-carboxylic acid (low activity); Mycobacterium tuberculosis [Xu 2012]
- meropenem + H2O -> (4R,5S)-5-[(1S,2R)-1-carboxy-2-hydroxypropyl]-3-[[(3S,5S)-5-(dimethylcarbamoyl)pyrrolidin-3-yl]sulfanyl]-4-methyl-4,5-dihydro-1H-pyrrole-2-carboxylic acid (meropenem enzyme-bound structure with Zn2+, PDB ID 5AXO); Serratia marcescens [Gangadharappa 2019]
- meropenem + H2O -> (4R,5S)-5-[(1S,2R)-1-carboxy-2-hydroxypropyl]-3-[[(3S,5S)-5-(dimethylcarbamoyl)pyrrolidin-3-yl]sulfanyl]-4-methyl-4,5-dihydro-1H-pyrrole-2-carboxylic acid (very low activity); Mycobacterium tuberculosis, Mycobacterium tuberculosis H37Rv [Hazra 2014]
- meropenem + H2O -> (4R,5S)-5-[(1S,2R)-1-carboxy-2-hydroxypropyl]-3-[[(3S,5S)-5-(dimethylcarbamoyl)pyrrolidin-3-yl]sulfanyl]-4-methyl-4,5-dihydro-1H-pyrrole-2-carboxylic acid (very slow substrate and low activity); Mycobacterium tuberculosis, Mycobacterium tuberculosis H37Rv [Chow 2013]
- meropenem + H2O -> (4R,5S)-5-[(1S,2R)-1-carboxy-2-hydroxypropyl]-3-{[(3S,5S)-5-(dimethylcarbamoyl)pyrrolidin-3-yl]sulfanyl}-4-methyl-4,5-dihydro-1H-pyrrole-2-carboxylic acid; Enterobacter cloacae, Aeromonas sobria, Aeromonas sobria 163a, Stenotrophomonas maltophilia, Shewanella algae, Pseudomonas aeruginosa, Janthinobacterium lividum, Acinetobacter baumannii, Escherichia coli, Mycobacterium tuberculosis, Pseudomonas putida, Chryseobacterium indologenes, Serratia fonticola, Pectobacterium carotovorum, Citrobacter freundii, Burkholderia cenocepacia [Mariotte-Boyer 1996, Yang 1996, Walsh 1996, Garrity 2004, Heritier 2004, Castanheira 2004, Docquier 2004, Heritier 2005, Gacar 2005, Alba 2005, Wang 2006, Docquier 2003, Perilli 2006, Fonseca 2007, Marchiaro 2007, Hugonnet 2007, Ishii 2007, Juan 2008, Edalucci 2008, Koh 2008, Tsuchimochi 2008, Garcia-Saez 2008, Stoczko 2008, Samuelsen 2008b, Sekiguchi 2008]
- meropenem + H2O -> (4R,5S)-5-[(1S,2R)-1-carboxy-2-hydroxypropyl]-3-{[(3S,5S)-5-(dimethylcarbamoyl)pyrrolidin-3-yl]sulfanyl}-4-methyl-4,5-dihydro-1H-pyrrole-2-carboxylic acid; further papers [Poirel 2009]
- meropenem + H2O -> (4R,5S)-5-[(1S,2R)-1-carboxy-2-hydroxypropyl]-3-{[(3S,5S)-5-(dimethylcarbamoyl)pyrrolidin-3-yl]sulfanyl}-4-methyl-4,5-dihydro-1H-pyrrole-2-carboxylic acid (230% of the activity with amoxicillin); Shewanella livingstonensis [Poirel 2005b]
- meropenem + H2O -> ?; Aliivibrio salmonicida [Kristiansen 2015]
- methicillin + H2O -> (2R,4S)-2-[(R)-carboxy(2,6-dimethoxybenzamido)methyl]-5,5-dimethyl-1,3-thiazolidine-4-carboxylic acid; Citrobacter koseri, Bacillus cereus, Streptomyces sp., Streptomyces albus, Bacillus licheniformis, Bacillus licheniformis 749/C, Bacillus licheniformis 6346/C, Bacillus cereus 569/H/9, Bacillus cereus 5/B, Klebsiella aerogenes, Bacteroides fragilis, Moraxella catarrhalis [Philippon 1980, Klemes 1979, Johnson 1975, Thatcher 1975a, Thatcher 1975b, Ogawara 1975, Davies 1974, Ross 1973, Citri 1971, Guo 1999, Toney 1997, Eliasson 1992]
- methicillin + H2O -> (2R,4S)-2-[(R)-carboxy(2,6-dimethoxybenzamido)methyl]-5,5-dimethyl-1,3-thiazolidine-4-carboxylic acid (73% relative activity); Streptomyces cacaoi [Ogawara 1981]
- methicillin + H2O -> (2R,4S)-2-[(R)-carboxy(2,6-dimethoxybenzamido)methyl]-5,5-dimethyl-1,3-thiazolidine-4-carboxylic acid (beta-lactamase III); Bacillus cereus, Bacillus cereus 569/H/9, Clostridium butyricum, Clostridium butyricum CB269 [Conolly 1983, Magot 1981]
- methicillin + H2O -> (2R,4S)-2-[(R)-carboxy(2,6-dimethoxybenzamido)methyl]-5,5-dimethyl-1,3-thiazolidine-4-carboxylic acid (low hydrolysis rate); Bacillus cereus [Bhopale 1993]
- methicillin + H2O -> (2R,4S)-2-[(R)-carboxy(2,6-dimethoxybenzamido)methyl]-5,5-dimethyl-1,3-thiazolidine-4-carboxylic acid (poor substrate); Pseudomonas aeruginosa [Furth 1975]
- methicillin + H2O => (2R,4S)-2-[(R)-carboxy(2,6-dimethoxybenzamido)methyl]-5,5-dimethyl-1,3-thiazolidine-4-carboxylic acid; Bacillus cereus, Bacillus licheniformis [Citri 1971]
- mezlocillin + H2O -> (2R,4S)-2-[(R)-carboxy{[(2R)-2-{[3-(methanesulfonyl)-2-oxoimidazolidine-1-carbonyl]amino}-2-phenylacetyl]amino}methyl]-5,5-dimethyl-1,3-thiazolidine-4-carboxylic acid; Serratia fonticola, Mycolicibacterium fortuitum [Peduzzi 1997, Sauvage 2006]
- moxalactam + H2O -> (2R)-2-{(R)-carboxy[2-carboxy(4-hydroxyphenyl)acetamido]methoxymethyl}-5-{[(1-methyl-1H-tetrazol-5-yl)sulfanyl]methyl}-3,6-dihydro-2H-1,3-oxazine-4-carboxylic acid; Streptomyces antibioticus, Stenotrophomonas maltophilia, Enterobacter cloacae, Bacillus licheniformis, Pseudomonas aeruginosa, Escherichia coli, Alkalihalobacillus clausii, Citrobacter freundii, Serratia fonticola, Serratia fonticola UTAD54 [Erne 1983, Crowder 1998, Mariotte-Boyer 1996, Fonze 2002, Castanheira 2004, Alba 2005, Girlich 2007, Samuelsen 2008b, Sekiguchi 2008, Fonseca 2011]
- moxalactam + H2O -> (2R)-2-{(R)-carboxy[2-carboxy(4-hydroxyphenyl)acetamido]methoxymethyl}-5-{[(1-methyl-1H-tetrazol-5-yl)sulfanyl]methyl}-3,6-dihydro-2H-1,3-oxazine-4-carboxylic acid (230% of the activity with amoxicillin); Shewanella frigidimarina [Poirel 2005b]
- N-(phenylacetyl)thioglycylglycolic acid + H2O -> phenylacetylglycine + glycolate; Enterobacter cloacae, Enterobacter cloacae P99 [Curley 2000]
- Nepsilon-diacetyl-L-Lys-D-Ala-D-Ala + H2O -> ? (artificial substrate); Mycolicibacterium smegmatis [Bansal 2017]
- nitrocefin + H2O -> (2R)-2-((R)-carboxy[2-(thiophen-2-yl)acetamido]methyl)-5-[(E)-2-(2,4-dinitrophenyl)ethenyl]-3,6-dihydro-2H-1,3-thiazine-4-carboxylic acid; Mycolicibacterium smegmatis [Bansal 2017]
- nitrocefin + H2O -> (2R)-2-[(R)-carboxy[(thiophen-2-ylacetyl)amino]methyl]-5-[(E)-2-(2,4-dinitrophenyl)ethenyl]-3,6-dihydro-2H-1,3-thiazine-4-carboxylic acid; Pseudomonas aeruginosa, Acinetobacter sp., plasmid RGN238, plasmid pBC, plasmid pGEM-T-easy, synthetic construct, Klebsiella pneumoniae, Serratia fonticola [Drawz 2010, Papp-Wallace 2010, Baurin 2009, Drawz 2009, Docquier 2009, Lassaux 2011, Borgianni 2011, Fonseca 2011, Lee 2011]
- nitrocefin + H2O -> (2R)-2-[(R)-carboxy[(thiophen-2-ylacetyl)amino]methyl]-5-[(E)-2-(2,4-dinitrophenyl)ethenyl]-3,6-dihydro-2H-1,3-thiazine-4-carboxylic acid (IMP-1 does not stabilize a nitrocefin-derived reaction intermediate, rather, the enzyme follows a simple Michaelis mechanism to hydrolyze nitrocefin); Serratia marcescens [Griffin 2011]
- nitrocefin + H2O -> (2R)-2-[(R)-carboxy[2-(thiophen-2-yl)acetamido]methyl]-5-[(E)-2-(2,4-dinitrophenyl)ethenyl]-3,6-dihydro-2H-1,3-thiazine-4-carboxylic acid; Aeromonas sobria, Mycobacterium tuberculosis, Mycobacterium tuberculosis H37Rv, Pseudomonas aeruginosa, Klebsiella pneumoniae, Escherichia coli, Acinetobacter baumannii [Walsh 1996, Hazra 2014, Aitha 2014, Makena 2015, Che 2014]
- nitrocefin + H2O -> (2R)-2-[(R)-carboxy[2-(thiophen-2-yl)acetamido]methyl]-5-[(E)-2-(2,4-dinitrophenyl)ethenyl]-3,6-dihydro-2H-1,3-thiazine-4-carboxylic acid (high activity); Mycobacterium tuberculosis [Chow 2013]
- nitrocefin + H2O -> (2R)-2-{(R)-carboxy[2-(thiophen-2-yl)acetamido]methyl}-5-[(E)-2-(2,4-dinitrophenyl)ethenyl]-3,6-dihydro-2H-1,3-thiazine-4-carboxylic acid; Escherichia coli, Escherichia coli DH5-alpha, Elizabethkingia meningoseptica, Stenotrophomonas maltophilia, Bacteroides fragilis, Psychrobacter immobilis, Psychrobacter immobilis A5, Clostridium butyricum, Fusobacterium nucleatum, Bacteroides uniformis, Fusobacterium nucleatum F21, Bacteroides uniformis B371, Clostridium butyricum NBL3, Bacillus cereus, Bacillus cereus 569/H/9, Moraxella catarrhalis, Staphylococcus aureus, Bacillus licheniformis, Pseudomonas aeruginosa, [Haemophilus] ducreyi, Providencia stuartii, Burkholderia pseudomallei, Acinetobacter baumannii, Mycolicibacterium fortuitum, Morganella morganii subsp. morganii, Aeromonas veronii, Serratia marcescens, Pseudomonas putida, Chryseobacterium indologenes, Mycobacterium tuberculosis, Pseudomonas fluorescens, Enterobacter cloacae, Kluyvera ascorbata, Acinetobacter baylyi, Klebsiella aerogenes, Shigella sonnei, Aeromonas hydrophila [Lin 1998, Rossolini 1998, Crowder 1998, Toney 1997, Feller 1997, Ledent 1993, Hedberg 1992a, Thornewell 1992, Hedberg 1992b, Eliasson 1992, Zygmunt 1992, Ellerby 1990, Lim 2001, Garrity 2004, Lawung 2001, Girlich 2004, Caporale 2004, Castanheira 2004, Keith 2005, Heritier 2005, Alba 2005, Sauvage 2006, Power 2006, Simm 2005, Badarau 2005]

References:
[Conolly 1983] Conolly, A.K.; Waley, S.G. Characterization of the membrane beta-lactamase in Bacillus cereus 569/H/9 (1983), Biochemistry, 22, 4647-4651.
[Erne 1983] Erne, A.M.; Zahner, H.; Werner, R.G. Isolation and characterisation of the potent broad spectrum beta-lactamase AME 1 from Streptomyces antibioticus ssp. antibioticus (1983), FEMS Microbiol. Lett., 16, 117-121.
[Magot 1981] Magot, M. Some properties of the Clostridium butyricum group beta-lactamase (1981), J. Gen. Microbiol., 127, 113-119.
[Ogawara 1981] Ogawara, H.; Mantoku, A.; Shimada, S. beta-Lactamase from Streptomyces cacaoi. Purification and properties (1981), J. Biol. Chem., 256, 2649-2655.
[Philippon 1980] Philippon, A.; Paul, G.; Barthelemy, M.; Labia, R.; Nevot, P. Properties of the beta-lactamase (penicillase) produced by Levinea malonatica (1980), FEMS Microbiol. Lett., 8, 191-194.
[Klemes 1979] Klemes, Y.; Citri, N. Preparation and properties of an immobilized derivative of penicillinase (1979), Biotechnol. Bioeng., 21, 897-905.
[Johnson 1975] Johnson, K.; Duez, C.; Frere, J.M.; Ghuysen, J.M. beta-Lactamases (Actinomycetes species) (1975), Methods Enzymol., 43, 687-698.
[Thatcher 1975a] Thatcher, D.R. beta-Lactamase (Bacillus licheniformis) (1975), Methods Enzymol., 43, 652-664.
[Thatcher 1975b] Thatcher, D.R. beta-Lactamase (Bacillus cereus) (1975), Methods Enzymol., 43, 640-652.
[Ogawara 1975] Ogawara, H.; Umezawa, H. Bacillus cereus beta-lactamase. Reaction with N-bromosuccinimide and the properties of the product (1975), Biochim. Biophys. Acta, 391, 435-447.
[Furth 1975] Furth, A.J. Purification and properties of a constitutive beta-lactamase from Pseudomonas aeruginosa strain Dalgleish (1975), Biochim. Biophys. Acta, 377, 431-443.
[Davies 1974] Davies, R.B.; Abrahym, E.P. Separation, purification and properties of beta-lactamase I and beta-lactamase II from Bacillus cereus 569/H/9 (1974), Biochem. J., 143, 115-127.
[Ross 1973] Ross, G.W.; Boulton, M.G. Purification of beta-lactamases on QAE-sephadex (1973), Biochim. Biophys. Acta, 309, 430-439.
[Citri 1971] Citri, N. Penicillinase and other beta-lactamases (1971), The Enzymes, 3rd Ed. (Boyer, P. D. , ed. ), 4, 23-46.
[Guo 1999] Guo, F.; Huynh, J.; Dmitrienko, G.I.; Viswanatha, T.; Clarke, A.J. The role of the non-conserved residue at position 104 of class A beta-lactamases in susceptibility to mechanism-based inhibitors (1999), Biochim. Biophys. Acta, 1431, 132-147.
[Lin 1998] Lin, S.; Thomas, M.; Shlaes, D.M.; Rudin, S.D.; Knox, J.R.; Anderson, V.; Bonomo, R.A. Kinetic analysis of an inhibitor-resistant variant of the OHIO-1 beta-lactamase, an SHV-family class A enzyme (1998), Biochem. J., 333, 395-400.
[Rossolini 1998] Rossolini, G.M.; Franceschini, N.; Riccio, M.L.; Mercuri, P.S.; Perilli, M.; Galleni, M.; Frere, J.M.; Amicosante,G. Characterisation and sequence of the Chryseobacterium (flavobacterium) meningosepticum carbapenemase: a new molecular class B beta-lactamase showing a broad substrate profile (1998), Biochem. J., 332, 145-152.
[Crowder 1998] Crowder, M.W.; Walsh, T.R.; Banovic, L.; Pettit, M.; Spencer, J. Overexpression, purification, and characterization of the cloned metallo-beta-lactamase L1 from Stenotrophomonas maltophilia (1998), Antimicrob. Agents Chemother., 42, 921-926.
[Peduzzi 1997] Peduzzi, J.; Farzaneh, S.; Reynaud, A.; Barthelemy, M.; Labia, R. Characterization and amino acid sequence analysis of a new oxyimino cephalosporin-hydrolysing class A beta-lactamase from Serratia fonticolc CUV (1997), Biochim. Biophys. Acta, 1341, 58-70.
[Toney 1997] Toney, J.H.; Wu, J.K.; Overbye, K.M.; Thompson, C.M.; Pompliano, D.L. High-yield expression, purification, and characterization of active, soluble Bacteroides fragilis metallo-beta-lactamase, CcrA (1997), Protein Expr. Purif., 9, 355-362.
[Feller 1997] Feller, G.; Zekhnini, Z.; Lamotte-Brasseur, J.; Gerday, C. Enzymes from cold-adapted microorganisms: the class C beta-lactamase from antarctic psychrophile Psychrobacter immobilis A5 (1997), Eur. J. Biochem., 244, 186-191.
[Mariotte-Boyer 1996] Mariotte-Boyer, S.; Nicolas-Chanoine, M.H.; Labia, R. A kinetic study of NMC-A beta-lactamase, an Ambler class A carbapenemase also hydrolysing cephamycins (1996), FEMS Microbiol. Lett., 143, 29-33.
[Yang 1996] Yang, A.; Bush, K. Biochemical characterization of the carbapenem-hydrolyzing beta-lactamse AsbM1 from Aeromonas sobria AER 14M; a member of a novel subgroup of metallo-beta-lactamases (1996), FEMS Microbiol. Lett., 137, 193-200.
[Walsh 1996] Walsh, T.R.; Gamblin, S.; Emery, D.; McGowan, A.P.; Bennett, P.M. Enzyme kinetics and biochemical analysis of ImiS, the metallo-beta-lactamase from Aeromonas sobria 163a (1996), J. Antimicrob. Chemother., 37, 423-431.
[Bhopale 1993] Bhopale, G.M.; Naik, S.R. Penicillinase as a potenitial enzyme marker for enzyme linked immunosorbent assay and its application in immunodiagnostics (1993), Hindustan Antibiot. Bull., 35, 157-172.
[Ledent 1993] Ledent, P.; Raquet, X.; Joris, B.; Van Beeumen, J.; Frere, J.M. A comparative study of beta-lactamases (1993), Biochem. J., 292, 439-443.
[Hedberg 1992a] Hedberg, M.; Lindqvist, L.; Tuner, K.; Nord, C.E. Effect of beta-lactamase inhibitors on beta-lactamase from anaerobic bacteria (1992), Eur. J. Clin. Microbiol. Infect. Dis., 11, 1100-1104.
[Thornewell 1992] Thornewell, J.; Waley, G. Site-directed mutagenesis and substrate-induced inactivation of beta-lactamase I (1992), Biochem. J., 288, 1045-1051.
[Hedberg 1992b] Hedberg, M.; Lindqvist, L.; Tuner, K.; Nord, C.E. Effect of clavulanic acid, sulbactam and tazobactam on three different beta-lactamases from Bacteroides uniformes, Clostridium butyricum and Fusobacterium nucleatum (1992), J. Antimicrob. Chemother., 30, 17-25.
[Eliasson 1992] Eliasson, I.; Kamme, C.; Vang, M.; Waley, S.G. Characterization of cell-bound papain-soluble beta-lactamases in BRO-1 and BRO-2 producing strains of Moraxella (Branhamella) catarrhalis and Moraxella nonliquefaciens (1992), Eur. J. Clin. Microbiol. Infect. Dis., 11, 313-321.
[Zygmunt 1992] Zygmunt, D.J.; Stratton, C.W.; Kernodle, D.S. Characterization of four beta-lactamases produced by Straphylococcus aureus (1992), Antimicrob. Agents Chemother., 36, 440-445.
[Ellerby 1990] Ellerby, L.M.; Escobar, W.A.; Fink, A.L.; Mitchinson, C.; Wells, J.A. The role of lysine-234 in beta-lactamase catalysis probed by site directed mutagenesis (1990), Biochemistry, 29, 5797-5806.
[Lim 2001] Lim, D.; Sanschagrin, F.; Passmore, L.; De Castro, L.; Levesque, R.C.; Strynadka, N.C. Insights into the molecular basis for the carbenicillinase activity of PSE-4 beta-lactamase from crystallographic and kinetic studies (2001), Biochemistry, 40, 395-402.
[Fonze 2002] Fonze, E.; Vanhove, M.; Dive, G.; Sauvage, E.; Frere, J.M.; Charlier, P. Crystal structures of the Bacillus licheniformis BS3 class A beta-lactamase and of the acyl-enzyme adduct formed with cefoxitin (2002), Biochemistry, 41, 1877-1885.
[Curley 2000] Curley, K.; Pratt, R.F. The oxyanion hole in serine beta-lactamase catalysis: interactions of thiono substrates with the active site (2000), Bioorg. Chem., 28, 338-356.
[Garrity 2004] Garrity, J.D.; Carenbauer, A.L.; Herron, L.R.; Crowder, M.W. Metal binding Asp-120 in metallo-beta-lactamase L1 from Stenotrophomonas maltophilia plays a crucial role in catalysis (2004), J. Biol. Chem., 279, 920-927.
[Lawung 2001] Lawung, R.; Prachayasittikul, V.; Bulow, L. Purification and characterization of a beta-lactamase from Haemophilus ducreyi in Escherichia coli (2001), Protein Expr. Purif., 23, 151-158.
[Heritier 2004] Heritier, C.; Poirel, L.; Nordmann, P. Genetic and biochemical characterization of a chromosome-encoded carbapenem-hydrolyzing ambler class D beta-lactamase from Shewanella algae (2004), Antimicrob. Agents Chemother., 48, 1670-1675.
[Girlich 2004] Girlich, D.; Naas, T.; Nordmann, P. Biochemical characterization of the naturally occurring oxacillinase OXA-50 of Pseudomonas aeruginosa (2004), Antimicrob. Agents Chemother., 48, 2043-2048.
[Caporale 2004] Caporale, B.; Franceschini, N.; Perilli, M.; Segatore, B.; Rossolini, G.M.; Amicosante, G. Biochemical characterization of laboratory mutants of extended-spectrum beta-lactamase TEM-60 (2004), Antimicrob. Agents Chemother., 48, 3579-3582.
[Castanheira 2004] Castanheira, M.; Toleman, M.A.; Jones, R.N.; Schmidt, F.J.; Walsh, T.R. Molecular characterization of a beta-lactamase gene, blaGIM-1, encoding a new subclass of metallo-beta-lactamase (2004), Antimicrob. Agents Chemother., 48, 4654-4661.
[Docquier 2004] Docquier, J.D.; Lopizzo, T.; Liberatori, S.; Prenna, M.; Thaller, M.C.; Frere, J.M.; Rossolini, G.M. Biochemical characterization of the THIN-B metallo-beta-lactamase of Janthinobacterium lividum (2004), Antimicrob. Agents Chemother., 48, 4778-4783.
[Keith 2005] Keith, K.E.; Oyston, P.C.; Crossett, B.; Fairweather, N.F.; Titball, R.W.; Walsh, T.R.; Brown, K.A. Functional characterization of OXA-57, a class D beta-lactamase from Burkholderia pseudomallei (2005), Antimicrob. Agents Chemother., 49, 1639-1641.
[Heritier 2005] Heritier, C.; Poirel, L.; Fournier, P.E.; Claverie, J.M.; Raoult, D.; Nordmann, P. Characterization of the naturally occurring oxacillinase of Acinetobacter baumannii (2005), Antimicrob. Agents Chemother., 49, 4174-4179.
[Bauvois 2005] Bauvois, C.; Ibuka, A.S.; Celso, A.; Alba, J.; Ishii, Y.; Frere, J.M.; Galleni, M. Kinetic properties of four plasmid-mediated AmpC beta-lactamases (2005), Antimicrob. Agents Chemother., 49, 4240-4246.
[Gacar 2005] Gacar, G.G.; Midilli, K.; Kolayli, F.; Ergen, K.; Gundes, S.; Hosoglu, S.; Karadenizli, A.; Vahaboglu, H. Genetic and enzymatic properties of metallo-beta-lactamase VIM-5 from a clinical isolate of Enterobacter cloacae (2005), Antimicrob. Agents Chemother., 49, 4400-4403.
[Alba 2005] Alba, J.; Ishii, Y.; Thomson, K.; Moland, E.S.; Yamaguchi, K. Kinetics study of KPC-3, a plasmid-encoded class A carbapenem-hydrolyzing beta-lactamase (2005), Antimicrob. Agents Chemother., 49, 4760-4762.
[Sauvage 2006] Sauvage, E.; Fonze, E.; Quinting, B.; Galleni, M.; Frere, J.M.; Charlier, P. Crystal structure of the Mycobacterium fortuitum class A beta-lactamase: structural basis for broad substrate specificity (2006), Antimicrob. Agents Chemother., 50, 2516-2521.
[Wang 2006] Wang, F.; Cassidy, C.; Sacchettini, J.C. Crystal structure and activity studies of the Mycobacterium tuberculosis beta-lactamase reveal its critical role in resistance to beta-lactam antibiotics (2006), Antimicrob. Agents Chemother., 50, 2762-2771.
[Power 2006] Power, P.; Galleni, M.; Ayala, J.A.; Gutkind, G. Biochemical and molecular characterization of three new variants of AmpC beta-lactamases from Morganella morganii (2006), Antimicrob. Agents Chemother., 50, 962-967.
[Simm 2005] Simm, A.M.; Loveridge, E.J.; Crosby, J.; Avison, M.B.; Walsh, T.R.; Bennett, P.M. Bulgecin A: a novel inhibitor of binuclear metallo-beta-lactamases (2005), Biochem. J., 387, 585-590.
[Badarau 2005] Badarau, A.; Llinas, A.; Laws, A.P.; Damblon, C.; Page, M.I. Inhibitors of metallo-beta-lactamase generated from beta-lactam antibiotics (2005), Biochemistry, 44, 8578-8589.
[Poirel 2005b] Poirel, L.; Heritier, C.; Nordmann, P. Genetic and biochemical characterization of the chromosome-encoded class B beta-lactamases from Shewanella livingstonensis (SLB-1) and Shewanella frigidimarina (SFB-1) (2005), J. Antimicrob. Chemother., 55, 680-685.
[Docquier 2003] Docquier, J.D.; Riccio, M.L.; Mugnaioli, C.; Luzzaro, F.; Endimiani, A.; Toniolo, A.; Amicosante, G.; Rossolini, G.M. IMP-12, a new plasmid-encoded metallo-beta-lactamase from a Pseudomonas putida clinical isolate. (2003), Antimicrob. Agents Chemother., 47, 1522-1528.
[Perilli 2006] Perilli, M.; Caporale, B.; Celenza, G.; Pellegrini, C.; Docquier, J.D.; Mezzatesta, M.; Rossolini, G.M.; Stefani, S.; Amicosante, G. Identification and characterization of a new metallo-beta-lactamase, IND-5, from a clinical isolate of Chryseobacterium indologenes (2006), Antimicrob. Agents Chemother., 51, 2988-2990.
[Girlich 2007] Girlich, D. ; Leclercq, R. ; Naas, T.; Nordmanni, P. Molecular and biochemical characterization of the chromosome-encoded class A beta-lactamase BCL-1 from Bacillus clausii (2007), Antimicrob. Agents Chemother., 51, 4009-4014.
[Fonseca 2007] Fonseca, F.; Sarmento, A.C.; Henriques, I.; Samyn, B.; van Beeumen, J.; Domingues,P.; Domingues, M.R.; Saavedra, M.J.; and Correia, A. Biochemical characterization of SFC-1, a class A carbapenem-hydrolyzing beta-lactamase (2007), Antimicrob. Agents Chemother., 51, 4512-4514.
[Marchiaro 2007] Marchiaro, P.; Tomatis, P.E.; Mussi, M.A.; Pasteran, F.; Viale, A.M; Limansky, A.S.; Vila, A.J. Biochemical characterization of metallo-beta-lactamase VIM-11 from a Pseudomonas aeruginosa clinical strain (2007), Antimicrob. Agents Chemother., 52, 2250-2252.
[Hugonnet 2007] Hugonnet, J.E.; Blanchard, J.S. Irreversible inhibition of the Mycobacterium tuberculosis beta-lactamase by clavulanate (2007), Biochemistry, 46, 11998-12004.
[Kontou 2007] Kontou, M.; Pournaras, S.; Kristo, I.; Ikonomidis, A.; Maniatis, A.N.; Stathopoulos, C. Molecular cloning and biochemical characterization of VIM-12, a novel hybrid VIM-1/VIM-2 metallo-beta-lactamase from a Klebsiella pneumoniae clinical isolate, reveal atypical substrate specificity (2007), Biochemistry, 46, 13170-13178.
[Bae 2007] Bae, I.K.; Lee, Y-N.; Jeong, S.H.; Hong, S.G.; Lee, J.H.; Lee, S.H.; Kim, H.J.; Youn, H. Genetic and biochemical characterization of GES-5, an extended-spectrum class A beta-lactamase from Klebsiella pneumoniae (2007), Diagn. Microbiol. Infect. Dis., 58, 465-468.
[Ishii 2007] Ishii, Y.; Galleni, M.; Ma, L.; Frere, J.-M.; Yamaguchi, K. Biochemical characterisation of the CTX-M-14 beta-lactamase (2007), Int. J. Antimicrob. Agents, 29, 159-164.
[Rodriguez 2007] Rodriguez, M.M.; Power, P.; Bauvois, C.; Di Conza, J.; Ayala, J.A.; Galleni, M.; Gutkind, G. Characterisation of KLUA-9, a beta-lactamase from extended-spectrum cephalosporin-susceptible Kluyvera ascorbata, and genetic organisation of blaKLUA-9 (2007), Int. J. Antimicrob. Agents, 29, 332-337.
[Zhao 2007] Zhao, W.H.; Hu, Z.Q.; Chen, G.; Matsushita, K.; Fukuchi, K.; Shimamura, T. Characterization of imipenem-resistant Serratia marcescens producing IMP-type and TEM-type beta-lactamases encoded on a single plasmid (2007), Microbiol. Res., 162, 46-52.
[Juan 2008] Juan, C.; Beceiro, A.; Gutiérrez, O.; Albertí, S.; Garau, M.; Pérez, J.L.; Bou, G.; Oliver, A. Characterization of the new metallo-beta-lactamase VIM-13 and its integron-borne gene from a Pseudomonas aeruginosa clinical isolate in Spain (2008), Antimicrob. Agents Chemother., 52, 3589-3596.
[Takeda 2008] Takeda, S.; Nakai, T.; Ikeda, F.; Hatano, K. Overproduction of a metallo-beta-lactamase by a strong promoter causes high-level imipenem resistance in a clinical isolate of Pseudomonas aeruginosa (2008), Chemotherapy, 54, 181-187.
[Edalucci 2008] Edalucci, E.; Spinelli, R.; Dolzani, L.; Riccio, M.L.; Dubois, V.; Tonin, E.A.; Rossolini, G.M.; Lagatolla, C. Acquisition of different carbapenem resistance mechanisms by an epidemic clonal lineage of Pseudomonas aeruginosa (2008), Clin. Microbiol. Infect., 14, 88-90.
[Koh 2008] Koh, T.H.; Yamaguchi, K.; Ishii, Y. Characterisation of the metallo-beta-lactamase VIM-6 and its genetic support (2008), Int. J. Antimicrob. Agents, 32, 446-449.
[Picao 2008] Picao, R.C.; Andrade, S.S.; Nicoletti, A.G.; Campana, E.H.; Moraes, G.C.; Mendes, R.E.; Gales, A.C. Metallo-beta-Lactamase detection: comparative evaluation of double-disk synergy versus combined disk tests for IMP, GIM, SIM, SPM or VIM-producing isolates (2008), J. Clin. Microbiol., 46, 2028-2037.
[Tsuchimochi 2008] Tsuchimochi, N.; Takuma, T.; Shimono, N.; Nagasaki, Y.; Uchida, Y.; Harada, M. Antimicrobial susceptibility and molecular epidemiological analysis of clinical strains of Pseudomonas aeruginosa (2008), J. Infect. Chemother., 14, 99-104.
[Garcia-Saez 2008] Garcia-Saez, I.; Docquier, J.D.; Rossolini, G.M.; Dideberg, O. The three-dimensional structure of VIM-2, a Zn-beta-lactamase from Pseudomonas aeruginosa in its reduced and oxidised form (2008), J. Mol. Biol., 375, 604-611.
[Stoczko 2008] Stoczko, M.; Frere, J.; Rossolini, G.M.; Docquier, J. Functional diversity among metallo-beta -lactamases: characterization of the CAR-1 enzyme of Erwinia carotovora (2008), Antimicrob. Agents Chemother., 52, 2473-2479.
[Samuelsen 2008b] Samuelsen, O.; Castanheira, M.; Walsh, T.R.; Spencer, J. Kinetic characterization of VIM-7, a divergent member of the VIM metallo-beta -lactamase family (2008), Antimicrob. Agents Chemother., 52, 2905-2908.
[Sekiguchi 2008] Sekiguchi, J.; Morita, K.; Kitao, T.; Watanabe, N.; Okazaki, M.; Miyoshi-Akiyama, T.; Kanamori, M.; Kirikae, T. KHM-1, a novel plasmid-mediated metallo-beta -lactamase from a Citrobacter freundii clinical isolate (2008), Antimicrob. Agents Chemother., 52, 4194-4197.
[Mammeri 2009] Mammeri, H.; Galleni, M.; Nordmann, P. Role of the Ser-287-Asn replacement in the hydrolysis spectrum extension of AmpC beta -lactamases in Escherichia coli (2009), Antimicrob. Agents Chemother., 53, 323-326.
[Poirel 2009] Poirel, L.; Rodriguez-Martinez, J.; Plesiat, P.; Nordmann, P. Naturally occurring class A beta -lactamases from the Burkholderia cepacia complex (2009), Antimicrob. Agents Chemother., 53, 876-882.
[Bebrone 2008] Bebrone, C.; Anne, C.; Kerff, F.; Garau, G.; De Vriendt, K.; Lantin, R.; Devreese, B.; Van Beeumen, J.; Dideberg, O.; Frere, J.; Galleni, M. Mutational analysis of the zinc- and substrate-binding sites in the CphA metallo-beta -lactamase from Aeromonas hydrophila (2008), Biochem. J., 414, 151-159.
[Hu 2009a] Hu, Z.; Spadafora, L.J.; Hajdin, C.E.; Bennett, B.; Crowder, M.W. Structure and mechanism of copper- and nickel-substituted analogues of metallo-beta -lactamase L1 (2009), Biochemistry, 48, 2981-2989.
[Sharma 2008] Sharma, N.; Hu, Z.; Crowder, M.W.; Bennett, B. Conformational changes in the metallo-beta -lactamase ImiS during the catalytic reaction: An EPR spectrokinetic study of Co(II)-spin label interactions (2008), J. Am. Chem. Soc., 130, 8215-8222.
[Fenollar-Ferrer 2008] Fenollar-Ferrer, C.; Frau, J.; Donoso, J.; Munoz, F. Evolution of class C beta -lactamases: factors influencing their hydrolysis and recognition mechanisms (2008), Theor. Chem. Acc., 121, 209-218.
[Drawz 2010] Drawz, S.M.; Bethel, C.R.; Doppalapudi, V.R.; Sheri, A.; Pagadala, S.R.; Hujer, A.M.; Skalweit, M.J.; Anderson, V.E.; Chen, S.G.; Buynak, J.D.; Bonomo, R.A. Penicillin sulfone inhibitors of class D beta-lactamases (2010), Antimicrob. Agents Chemother., 54, 1414-1424.
[Papp-Wallace 2010] Papp-Wallace, K.M.; Taracila, M.; Hornick, J.M.; Hujer, A.M.; Hujer, K.M.; Distler, A.M.; Endimiani, A.; Bonomo, R.A. Substrate selectivity and a novel role in inhibitor discrimination by residue 237 in the KPC-2 beta-lactamase (2010), Antimicrob. Agents Chemother., 54, 2867-2877.
[Baurin 2009] Baurin, S.; Vercheval, L.; Bouillenne, F.; Falzone, C.; Brans, A.; Jacquamet, L.; Ferrer, J.L.; Sauvage, E.; Dehareng, D.; Frere, J.M.; Charlier, P.; Galleni, M.; Kerff, F. Critical role of tryptophan 154 for the activity and stability of class D beta-lactamases (2009), Biochemistry, 48, 11252-11263.
[Drawz 2009] Drawz, S.M.; Bethel, C.R.; Hujer, K.M.; Hurless, K.N.; Distler, A.M.; Caselli, E.; Prati, F.; Bonomo, R.A. The role of a second-shell residue in modifying substrate and inhibitor interactions in the SHV beta-lactamase: a study of ambler position Asn276 (2009), Biochemistry, 48, 4557-4566.
[Docquier 2009] Docquier, J.D.; Calderone, V.; De Luca, F.; Benvenuti, M.; Giuliani, F.; Bellucci, L.; Tafi, A.; Nordmann, P.; Botta, M.; Rossolini, G.M.; Mangani, S. Crystal structure of the OXA-48 beta-lactamase reveals mechanistic diversity among class D carbapenemases (2009), Chem. Biol., 16, 540-547.
[Lassaux 2011] Lassaux, P.; Traore, D.A.; Loisel, E.; Favier, A.; Docquier, J.D.; Sohier, J.S.; Laurent, C.; Bebrone, C.; Frere, J.M.; Ferrer, J.L.; Galleni, M. Biochemical and structural characterization of the subclass B1 metallo-beta-lactamase VIM-4 (2011), Antimicrob. Agents Chemother., 55, 1248-1255.
[Borgianni 2011] Borgianni, L.; Prandi, S.; Salden, L.; Santella, G.; Hanson, N.D.; Rossolini, G.M.; Docquier, J.D. Genetic context and biochemical characterization of the IMP-18 metallo-beta-lactamase identified in a Pseudomonas aeruginosa isolate from the United States (2011), Antimicrob. Agents Chemother., 55, 140-145.
[Santella 2011] Santella, G.; Docquier, J.D.; Gutkind, G.; Rossolini, G.M.; Radice, M. Purification and biochemical characterization of IMP-13 metallo-beta-lactamase (2011), Antimicrob. Agents Chemother., 55, 399-401.
[Fonseca 2011] Fonseca, F.; Arthur, C.J.; Bromley, E.H.; Samyn, B.; Moerman, P.; Saavedra, M.J.; Correia, A.; Spencer, J. Biochemical characterization of Sfh-I, a subclass B2 metallo-beta-lactamase from Serratia fonticola UTAD54 (2011), Antimicrob. Agents Chemother., 55, 5392-5395.
[Lee 2011] Lee, K.; Yum, J.H.; Yong, D.; Jeong, S.H.; Rossolini, G.M.; Docquier, J.D.; Chong, Y. Biochemical characterization of the TEM-107 extended-spectrum beta-lactamase in a Klebsiella pneumoniae isolate from South Korea (2011), Antimicrob. Agents Chemother., 55, 5930-5932.
[El Salabi 2012] El Salabi, A.; Borra, P.S.; Toleman, M.A.; Samuelsen, O.; Walsh, T.R. Genetic and biochemical characterization of a novel metallo-beta-lactamase, TMB-1, from an Achromobacter xylosoxidans strain isolated in Tripoli, Libya (2012), Antimicrob. Agents Chemother., 56, 2241-2245.
[Bonnin 2012] Bonnin, R.A.; Ocampo-Sosa, A.A.; Poirel, L.; Guet-Revillet, H.; Nordmann, P. Biochemical and genetic characterization of carbapenem-hydrolyzing beta-lactamase OXA-229 from Acinetobacter bereziniae (2012), Antimicrob. Agents Chemother., 56, 3923-3927.
[Griffin 2011] Griffin, D.H.; Richmond, T.K.; Sanchez, C.; Moller, A.J.; Breece, R.M.; Tierney, D.L.; Bennett, B.; Crowder, M.W. Structural and kinetic studies on metallo-beta-lactamase IMP-1 (2011), Biochemistry, 50, 9125-9134.
[Borgianni 2015] Borgianni, L.; De Luca, F.; Thaller, M.C.; Chong, Y.; Rossolini, G.M.; Docquier, J.D. Biochemical characterization of the POM-1 metallo-beta-lactamase from Pseudomonas otitidis (2015), Antimicrob. Agents Chemother., 59, 1755-1758.
[Xu 2012] Xu, H.; Hazra, S.; Blanchard, J.S. NXL104 irreversibly inhibits the beta-lactamase from Mycobacterium tuberculosis (2012), Biochemistry, 51, 4551-4557.
[Chow 2013] Chow, C.; Xu, H.; Blanchard, J.S. Kinetic characterization of hydrolysis of nitrocefin, cefoxitin, and meropenem by beta-lactamase from Mycobacterium tuberculosis (2013), Biochemistry, 52, 4097-4104.
[Hazra 2014] Hazra, S.; Xu, H.; Blanchard, J.S. Tebipenem, a new carbapenem antibiotic, is a slow substrate that inhibits the beta-lactamase from Mycobacterium tuberculosis (2014), Biochemistry, 53, 3671-3678.
[Aitha 2014] Aitha, M.; Marts, A.R.; Bergstrom, A.; Moeller, A.J.; Moritz, L.; Turner, L.; Nix, J.C.; Bonomo, R.A.; Page, R.C.; Tierney, D.L.; Crowder, M.W. Biochemical, mechanistic, and spectroscopic characterization of metallo-beta-lactamase VIM-2 (2014), Biochemistry, 53, 7321-7331.
[Makena 2015] Makena, A.; Brem, J.; Pfeffer, I.; Geffen, R.E.; Wilkins, S.E.; Tarhonskaya, H.; Flashman, E.; Phee, L.M.; Wareham, D.W.; Schofield, C.J. Biochemical characterization of New Delhi metallo-beta-lactamase variants reveals differences in protein stability (2015), J. Antimicrob. Chemother., 70, 463-469.
[Kristiansen 2015] Kristiansen, A.; Grgic, M.; Altermark, B.; Leiros, I. Properties and distribution of a metallo-beta-lactamase (ALI-1) from the fish pathogen Aliivibrio salmonicida LFI1238 (2015), J. Antimicrob. Chemother., 70, 766-772.
[Che 2014] Che, T.; Bethel, C.R.; Pusztai-Carey, M.; Bonomo, R.A.; Carey, P.R. The different inhibition mechanisms of OXA-1 and OXA-24 beta-lactamases are determined by the stability of active site carboxylated lysine (2014), J. Biol. Chem., 289, 6152-6164.
[Khan 2014] Khan, A.; Faheem, M.; Danishuddin, M.; Khan, A.U. Evaluation of inhibitory action of novel non beta-lactam inhibitor against Klebsiella pneumoniae carbapenemase (KPC-2) (2014), PLoS ONE, 9, e108246.
[Gangadharappa 2019] Gangadharappa, B.S.; Sharath, R.; Revanasiddappa, P.D.; Chandramohan, V.; Balasubramaniam, M.; Vardhineni, T.P. Structural insights of metallo-beta-lactamase revealed an effective way of inhibition of enzyme by natural inhibitors (2019), J. Biomol. Struct. Dyn., 38, 3757-3771 .
[Bansal 2017] Bansal, A.; Kar, D.; Pandey, S.D.; Matcha, A.; Kumar, N.G.; Nathan, S.; Ghosh, A.S. A tyrosine residue along with a glutamic acid of the omega-like loop governs the beta-lactamase activity of MSMEG_4455 in Mycobacterium smegmatis (2017), Protein J., 36, 220-227 .